Axin-SMAD3 complex

Organism: Homo sapiens

Subunits
Axin-1 (AXIN1, UniProt O15169). Component of the beta-catenin destruction complex required for regulating CTNNB1 levels through phosphorylation and ubiquitination, and modulating Wnt-signaling. Controls dorsoventral patterning via two opposing effects; down-regulates CTNNB1 to inhibit the Wnt signaling pathway and ventralize embryos, but also dorsalizes embryos by activating a Wnt-independent JNK signaling pathway. In Wnt signaling, probably facilitates the phosphorylation of CTNNB1 and APC by GSK3B. Likely to function as a tumor suppressor. Facilitates the phosphorylation of TP53 by HIPK2 upon ultraviolet irradiation. Enhances TGF-beta signaling by recruiting the RNF111 E3 ubiquitin ligase and promoting the degradation of inhibitory SMAD7. Also component of the AXIN1-HIPK2-TP53 complex which controls cell growth, apoptosis and development.
Mothers against decapentaplegic homolog 3 (SMAD3, UniProt P84022). Receptor-regulated SMAD (R-SMAD) that is an intracellular signal transducer and transcriptional modulator activated by TGF-beta (transforming growth factor) and activin type 1 receptor kinases. Binds the TRE element in the promoter region of many genes that are regulated by TGF-beta and, on formation of the SMAD3/SMAD4 complex, activates transcription. Also can form a SMAD3/SMAD4/JUN/FOS complex at the AP-1/SMAD site to regulate TGF-beta-mediated transcription. Has an inhibitory effect on wound healing probably by modulating both growth and migration of primary keratinocytes and by altering the TGF-mediated chemotaxis of monocytes. This effect on wound healing appears to be hormone-sensitive. Regulator of chondrogenesis and osteogenesis and inhibits early healing of bone fractures. Positively regulates PDPK1 kinase activity by stimulating its dissociation from the 14-3-3 protein YWHAQ which acts as a negative regulator.